Type: protein
Organism: Homo sapiens

Targets:
[this protein] up-regulates the activity of GNA12 by binding. PMID 31160049
[this protein] up-regulates the activity of GNA13 by binding. PMID 31160049
[this protein] up-regulates the activity of GNA15 by binding. PMID 31160049
[this protein] up-regulates the activity of GNAL by binding. PMID 31160049
[this protein] up-regulates the activity of GNAO1 by binding. PMID 31160049
[this protein] up-regulates the activity of GNAS by binding. PMID 31160049
[this protein] up-regulates the activity of GNAZ by binding. PMID 31160049

Regulator: P2RY6
Identifier: Q15077
Protein name: P2Y purinoceptor 6